MNXR119805: acyl-lipid (n+3)-(Z)-desaturase (ferredoxin)

Reaction: (7Z,10Z)-hexadecadienoate-sn2-monogalactosyldiacylglycerol (MNXM147640) + 2 an oxidized ferredoxin [iron-sulfur] cluster (MNXM178) + 2 H2O (WATER) = 1-acyl,2-(7Z)-hexadecenoate-monogalactosyldiacylglycerol (MNXM147669) + 2 a reduced ferredoxin [iron-sulfur] cluster (MNXM169) + O2 (MNXM735438)
Not balanced or not checked.
Compounds:
- (7Z,10Z)-hexadecadienoate-sn2-monogalactosyldiacylglycerol (MNXM147640; metacycM:CPD-17297), C26H43O10*, charge 0, SMILES [*]C(=O)OC[C@H](CO[C@@H]1O[C@H](CO)[C@H](O)[C@H](O)[C@H]1O)OC(=O)CCCCC/C=C\C/C=C\CCCCC
- an oxidized ferredoxin [iron-sulfur] cluster (MNXM178; metacycM:Oxidized-ferredoxins), Fe2S2*8, charge 2, SMILES [*][*][Fe+3]1([*][*])[S-2][Fe+3]([*][*])([*][*])[S-2]1
- H2O (WATER; mnx:WATER), H2O, charge 0, SMILES [H]O[H]
- 1-acyl,2-(7Z)-hexadecenoate-monogalactosyldiacylglycerol (MNXM147669; metacycM:CPD-17296), C26H45O10*, charge 0, SMILES [*]C(=O)OC[C@H](CO[C@@H]1O[C@H](CO)[C@H](O)[C@H](O)[C@H]1O)OC(=O)CCCCC/C=C\CCCCCCCC
- a reduced ferredoxin [iron-sulfur] cluster (MNXM169; metacycM:Reduced-ferredoxins), Fe2S2*8, charge 1, SMILES [*][*][Fe+2]1([*][*])[S-2][Fe+3]([*][*])([*][*])[S-2]1
- O2 (MNXM735438; chebi:15379), O2, charge 0, SMILES O=O
EC numbers: 1.14.19.23 (acyl-lipid (n+3)-(Z)-desaturase (ferredoxin))

The same reaction in each source database:
- MetaCyc RXN-16051: 1-acyl,2-(7Z)-hexadecenoate-monogalactosyldiacylglycerol + 2 a reduced ferredoxin [iron-sulfur] cluster + dioxygen + 2 H+ => (7Z,10Z)-hexadecadienoate-sn2-monogalactosyldiacylglycerol + 2 an oxidized ferredoxin [iron-sulfur] cluster + 2 H2O
